A pathway in Equus caballus.

How the pathway is wired (the order is not curated; it follows the arrows of the diagram):
1. aflatoxin B1 leads to Aflatoxin Q1 (promoted by CYP3A4)
2. aflatoxin B1 leads to Aflatoxin M1 (promoted by XP_001493936.1 (CYP1A2))
3. aflatoxin B1 leads to Aflatoxin-endo-B1-8,9-epoxide (promoted by XP_001493936.1 (CYP1A2))
4. aflatoxin B1 leads to Aflatoxin B1 exo-8,9-epoxide (promoted by XP_001493936.1 (CYP1A2):CYP2A13:CYP3A4 complex; PMID 16815959, 16385575)
5. Aflatoxin M1 leads to Aflatoxin M1 epoxide (promoted by CYP2A13; PMID 16815959, 16385575)
6. Aflatoxin B1 exo-8,9-epoxide leads to Aflatoxin B1 exo-8,9-epoxide-GSH (promoted by XP_001489453.1:GSTM1 complex)
7. Aflatoxin B1 exo-8,9-epoxide leads to DNA adducts (dashed line)
8. Aflatoxin B1 exo-8,9-epoxide leads to Aflatoxin B1 8,9-dihydrodiol (promoted by XP_001489035.1 (EPHX1))
9. Aflatoxin B1 8,9-dihydrodiol <-> Aflatoxin B1 dialdehyde
10. Aflatoxin B1 dialdehyde leads to Aflatoxin B1 C8-monoaldehyde (promoted by AKR7A2:XP_001917301.1 (AKR7A3) complex)
11. Aflatoxin B1 dialdehyde leads to Aflatoxin B1 C6-monoaldehyde (promoted by AKR7A2:XP_001917301.1 (AKR7A3) complex)
12. Aflatoxin B1 C8-monoaldehyde leads to Aflatoxin B1 C8-monoalcohol
13. Aflatoxin B1 C8-monoalcohol leads to Aflatoxin B1-6,8-dialcohol
14. Aflatoxin B1 C6-monoaldehyde leads to Aflatoxin B1 C6-monoalcohol
15. Aflatoxin B1 C6-monoalcohol leads to Aflatoxin B1-6,8-dialcohol

Members (7): AKR7A2, CYP1A2, AKR7A3, XP_001489453.1, CYP2A13, EPHX1, CYP3A4

Compounds: Aflatoxin B1 C8-monoalcohol, Aflatoxin-endo-B1-8,9-epoxide, Aflatoxin B1 exo-8,9-epoxide-GSH (PubChem-compound 5460816), Aflatoxin B1-6,8-dialcohol, Aflatoxin B1 8,9-dihydrodiol (PubChem-compound 3035008), Aflatoxin B1 dialdehyde, aflatoxin B1 (HMDB0006552), Aflatoxin B1 exo-8,9-epoxide (PubChem-compound 104756), Aflatoxin M1 (PubChem-compound 15558498), Aflatoxin B1 C8-monoaldehyde, Aflatoxin M1 epoxide, Aflatoxin B1 C6-monoalcohol, Aflatoxin Q1 (PubChem-compound 104757), Aflatoxin B1 C6-monoaldehyde

Pathway name: Aflatoxin B1 metabolism
Organism: Equus caballus. WikiPathways WP1217.
This pathway was inferred from Homo sapiens pathway WP699(r30253)] with a 50% conversion rate.
Classified as: aflatoxin metabolic pathway

Aflatoxins are naturally occurring mycotoxins that are produced by many species of Aspergillus, a fungus, most notably Aspergillus flavus and Aspergillus parasiticus. After entering the body, aflatoxins are metabolized by the liver to a reactive intermediate, aflatoxin M 1 , an epoxide. Aflatoxin B1 is considered the most toxic and is produced by both Aspergillus flavus and Aspergillus parasiticus.

Source: Wikipedia

Diagram labels: nonenzymatic; nonenzymatic (pH-dependent)
References:
- Tiemersma EW et al. (2001) Role of genetic polymorphism of glutathione-S-transferase T1 and microsomal epoxide hydrolase in aflatoxin-associated hepatocellular carcinoma. Cancer Epidemiol Biomarkers Prev. PMID 11440964
- Barski OA et al. (2008) The aldo-keto reductase superfamily and its role in drug metabolism and detoxification. Drug Metab Rev. PMID 18949601
- Guengerich FP et al. (2001) Reduction of aflatoxin B1 dialdehyde by rat and human aldo-keto reductases. Chem Res Toxicol. PMID 11409944
- Stewart RK et al. (1999) Glutathione S-transferase-catalyzed conjugation of bioactivated aflatoxin B(1) in human lung: differential cellular distribution and lack of significance of the GSTM1 genetic polymorphism. Carcinogenesis. PMID 10506113
- Zhu LR et al. (2006) CYP2A13 in human respiratory tissues and lung cancers: an immunohistochemical study with a new peptide-specific antibody. Drug Metab Dispos. PMID 16815959
- Jin Y et al. (2007) Aldo-keto reductases and bioactivation/detoxication. Annu Rev Pharmacol Toxicol. PMID 16970545
- He XY et al. (2006) Efficient activation of aflatoxin B1 by cytochrome P450 2A13, an enzyme predominantly expressed in human respiratory tract. Int J Cancer. PMID 16385575
- Guengerich FP et al. (2002) Reaction of aflatoxin B(1) oxidation products with lysine. Chem Res Toxicol. PMID 12067245
- Kensler TW et al. (2003) Translational strategies for cancer prevention in liver. Nat Rev Cancer. PMID 12724730
- Guengerich FP (2006) Cytochrome P450s and other enzymes in drug metabolism and toxicity. AAPS J. PMID 16584116